EC 2.2.1.6: acetolactate synthase (BRENDA) (part 4 of 20)
Reaction: 2 pyruvate = 2-acetolactate + CO2

Substrates and products (continued):
- pyruvate + 2-oxobutanoate -> acetohydroxybutanoate (much higher affinity for 2-oxobutanoate than for pyruvate); Euglena gracilis [Oda 1982]
- pyruvate + 2-oxobutanoate -> acetohydroxybutanoate (no activity); Serratia marcescens [Yang 1993]
- pyruvate + 2-oxobutanoate -> acetohydroxybutanoate (preference for 2-ketobutanoate at the second substrate site); Hordeum vulgare, Spinacia oleracea [Delfourne 1994]
- pyruvate + 2-oxobutyrate -> (S)-acetohydroxybutyrate + CO2 (stereospecific reaction); Escherichia coli [Vinogradov 2005]
- pyruvate + 2-oxobutyrate -> 2-aceto-2-hydroxybutyrate + CO2; Mycobacterium tuberculosis, Mycobacterium tuberculosis H37Rv [Choi 2006]
- pyruvate + benzaldehyde -> (R)-phenylacetylcarbinol + CO2 (The enzyme is able to catalyze nonphysiological asymmetric C-C bond formation, the cross-benzoin reaction of benzaldehyde and pyruvate (after decarboxylation) to result in the R-configured 1-hydroxy-1-phenylpropan-2-one (98% ee); product: i.e. (R)-1-hydroxy-1-phenylpropan-2-one); Azoarcus sp., Azoarcus sp. 22Lin [Loschonsky 2014b]
- pyruvate + benzaldehyde -> (R)-phenylacetylcarbinol + CO2 (asymmetric benzoin condensation between benzaldehyde and pyruvate); Yersinia pseudotuberculosis, Yersinia pseudotuberculosis O:VI [Lehwald 2010]
- pyruvate + benzaldehyde -> (R)-phenylacetylcarbinol + CO2 (asymmetric benzoin condensation between benzaldehyde and pyruvate; product: (R)-configuration with over 99% ee); Azoarcus sp., Azoarcus sp. 22Lin [Loschonsky 2014a]
- pyruvate + benzaldehyde -> (R)-phenylacetylcarbinol + CO2 (stereospecific reaction); Escherichia coli [Vinogradov 2005]
- pyruvate + benzaldehyde -> (R)-phenylacetylcarbinol + CO2 (stereospecific reaction, benzaldehyde is an artificial substrate, especially of mutants of isozyme AHAS II residues Phe109, Met250, Arg276 and Trp464); Escherichia coli [McCourt 2005]
- pyruvate + benzaldehyde -> (R)-phenylacetylcarbinol + CO2 (stereospecific reaction, isozymes AHAS I and II); Escherichia coli [Vinogradov 2006]
- pyruvate + cyclohexane-1,2-dione -> ? (although cyclohexane-1,2-dione is a substrate of a C-C bond-cleavage reaction catalyzed by CDH, EC 3.7.1.11, wild-type CDH is unable to catalyze C-C bond formation (carboligation) using pyruvate as acyl anion donor and cyclohexane-1,2-dione as the acceptor. The formation of a tertiary alcohol is catalyzed by the enzyme double mutant CDH-H28A/N484A); Azoarcus sp. [Loschonsky 2014a]
- pyruvate + O2 -> peracetate + CO2 (isozymes AHAS II and AHAS III, oxygen-consuming side reaction); Escherichia coli [Chipman 2006]
- pyruvate -> (S)-2-acetolactate + CO2; Bacillus subtilis, Escherichia coli [Atsumi 2009, Chipman 2009]
- pyruvate -> (S)-2-acetolactate + CO2 (stereospecific reaction); Escherichia coli, Saccharomyces cerevisiae [Vinogradov 2005, McCourt 2005]
- pyruvate -> 2-acetolactate + CO2; Saccharomyces cerevisiae, Zea mays, Nicotiana tabacum, Arabidopsis thaliana, Arthrospira platensis, Methanothermococcus thermolithotrophicus, Methanococcus aeolicus, Methanococcus maripaludis, Methanococcus voltae, Salmonella enterica subsp. enterica serovar Typhimurium, Escherichia coli, Euglena gracilis, Cereibacter sphaeroides, Klebsiella aerogenes, Klebsiella aerogenes 01. Dez, Bacillus subtilis, Neurospora crassa, Pseudomonas aeruginosa, Thermus aquaticus, Bacillus sp. (in: Bacteria), Schizosaccharomyces pombe, Hordeum vulgare, Spinacia oleracea, Brassica napus, Triticum aestivum, Serratia marcescens, Claviceps purpurea, Leuconostoc mesenteroides, Leuconostoc lactis, Leuconostoc lactis NCW1, Lactococcus lactis, Schoenoplectiella juncoides, Enterobacter cloacae, Corynebacterium glutamicum, Brassica rapa subsp. oleifera, Mycobacterium tuberculosis, Mycobacterium tuberculosis H37Rv, Escherichia coli K-12 [Ryan 1974, Singh 1988a, Singh 1988b, Mazur 1987, Riccardi 1988, Xing 1987, Barak 1987, Muhitch 1987, Huppatz 1985a, Schloss 1985, Shaner 1984, Eoyang 1984, Gollop 1983, Oda 1982, DeFelice 1982, Grimminger 1979, Semeraro 1977, DeFelice 1978, Asada 1976, Holtzclaw 1975, Kuwana 1975, Arfin 1973a, Arfin 1973b, Chin 1973, McDonald 1973]
- pyruvate -> 2-acetolactate + CO2; further papers [Glatzer 1972, Huseby 1971, St¸rmer 1969, O'Neill 1972, Blatt 1972, Squires 1983, Chang 1997a, Chang 1998, Hill 1997, Delfourne 1994, Roux 1996, Bekkaoui 1993, Southan 1996, Singh 1992, Durner 1988, Kil 1998, Joo 1998, Yang 1997, Maier 1989, Poulsen 1989, Chong 1997, Eoyang 1988, Phalip 1995, Carroll 1995, Chang 1997b]
- pyruvate -> 2-acetolactate + CO2; further papers [Xing 1994, Snoep 1992, Yang 1993, Kisrieva 2001, Shin 2000, Oh 2001, Yoon 2002, Kim 2004, Pang 1999, Bar-Ilan 2001, Le 2005a, Lee 2002, Carroll 1999, Yoon 2003b, Duggleby 2005, Tanaka 2003, Tittmann 2005, Kaushal 2003, Elisakova 2005, Lee 2006, Wang 2007, Kim 2005, Choi 2006, Karim 2006, Choi 2005]
- pyruvate -> 2-acetolactate + CO2; further papers [Le 2005c, Kaplun 2006, Lee 2005, Blombach 2009]
- pyruvate <=> 2-acetolactate + CO2; Escherichia coli, Nicotiana tabacum [Vinogradov 2006, Le 2005b]
- pyruvate the enzyme catalyzes the first committed step in the biosynthesis of valine, leucine, and isoleucine; products: 2-acetolactate + CO2; Escherichia coli [Kaplun 2006]

Cofactors:
- FAD-independent enzyme; Enterococcus faecalis [Lee 2015]
- spectral analysis and kinetics of cofactor binding, overview; Nicotiana tabacum [Kim 2005]
- the crystal structure shows a homotetramer with one noncovalently bound FAD and one thiamine diphosphate per monomer; Azoarcus sp. [Loschonsky 2014b]
- the enzyme is not FAD-dependent; Enterococcus faecalis [Lee 2013b]
- ATP (activates); Euglena gracilis [Oda 1982]
- FAD; Methanococcus aeolicus, Nicotiana tabacum, Corynebacterium glutamicum, Escherichia coli, Saccharomyces cerevisiae, Brassica rapa subsp. oleifera, Mycobacterium tuberculosis, Bacillus anthracis, Oryza sativa, Thermotoga maritima, Schoenoplectiella juncoides, Geobacillus stearothermophilus, Brassica napus, Arabidopsis thaliana, Raphanus sativus, Descurainia sophia, Anabaena azotica [Xing 1987, Kil 1998, Shin 2000, Oh 2001, Yoon 2002, Le 2005a, Elisakova 2005, Vinogradov 2005, Lee 2006, Vinogradov 2006, Wang 2007, Kim 2005, Choi 2006, Choi 2005, Le 2005c, Kaplun 2006, McCourt 2005, Choi 2007b, Yu 2007, Kawai 2007, Yoon 2010, Eram 2015, Gokhale 2015, Yamato 2013, Porat 2004]
- FAD; further papers [Lonhienne 2017a, Hu 2015, Lonhienne 2017b, Garcia 2017a, Vercellino 2018, Yang 2018, Garcia 2017b, Lonhienne 2018, Zheng 2015]
- FAD (0.005 mM, 35-40% enhancement of activity); Zea mays [Singh 1988b]
- FAD (Km value 0.00033 mM); Pseudomonas sp. [Lang 2011]
- FAD (Km value 0.061 microM); Escherichia coli [Pham 2010]
- FAD (Km: 0.00016 mM for isoenzyme I); Escherichia coli [DeFelice 1978]
- FAD (Km: 0.0003 mM); Escherichia coli, Saccharomyces cerevisiae [Grimminger 1979, Poulsen 1989]
- FAD (Km: 0.0004 mM); Methanococcus aeolicus [Xing 1994]
- FAD (absolutly required for isoenzyme I and II, no requirement for isoenzyme III); Escherichia coli [DeFelice 1982]
- FAD (apparent Km value 0.00015 mM); Thermotoga maritima [Eram 2015]
- FAD (contains bound FAD, 0.88 mol per mol of protomer of 69000 Da); Salmonella enterica subsp. enterica serovar Typhimurium [Schloss 1985]
- FAD (dependent on); Haemophilus influenzae, Mycobacterium tuberculosis [Choi 2007a, Baig 2013, Baig 2014]
- FAD (no requirement); Bacillus sp. (in: Bacteria), Claviceps purpurea [Chin 1973, Maier 1989]
- FAD (no stimulation); Pseudomonas aeruginosa [Arfin 1973a]
- FAD (noncovalently bound, one FAD per monomer); Azoarcus sp. [Loschonsky 2014b]
- FAD (one molecule per enzyme molecule); Azoarcus sp. [Loschonsky 2014a, Loschonsky 2014c]
- FAD (partial requirement for isoenzyme III); Salmonella enterica subsp. enterica serovar Typhimurium [DeFelice 1982]
- FAD (required); Escherichia coli, Cereibacter sphaeroides, Thermus aquaticus, Saccharomyces cerevisiae, Serratia marcescens, Thermotoga maritima, Enterococcus faecalis, Pyrococcus furiosus, Arabidopsis thaliana, Poa annua [Grimminger 1979, Semeraro 1977, Chin 1973, Poulsen 1989, Yang 1993, Eram 2015, Lee 2013a, Nguyen 2016, Brosnan 2016]
- FAD (required as cofactor); Arabidopsis thaliana [Chang 1997a]
- FAD (required by isoenzyme I, no requirement by isoenzyme III); Escherichia coli [DeFelice 1978]
- FAD (required for the enzyme in anabolic function, but not in catabolic function, the conserved motif 372RFDDR376 is a possible determinant of the FAD-dependent and herbicide-resistant properties of tobacco, overview); Nicotiana tabacum [Le 2005b]
- FAD (required, presence of FAD in AHAS is an evolutionary relic of the ancestry of its sub-family of ThDP-dependent enzymes); Salmonella enterica subsp. enterica serovar Typhimurium, Escherichia coli, Nitrosomonas europaea, Thermotoga maritima, Saccharomyces cerevisiae [Duggleby 2008]
- FAD (required, presence of FAD in AHAS is an evolutionary relic of the ancestry of its sub-family of ThDP-dependent enzymes, binding structure, overview); Nicotiana tabacum, Arabidopsis thaliana, Brassica napus, Helianthus annuus, Gossypium hirsutum [Duggleby 2008]
- FAD (residues W573 is structurally important for FAD binding); Nicotiana tabacum [Karim 2006]
- FAD (the anabolic enzyme form is dependent on the presence of FAD, structure of the enamine-FAD adduct); Salmonella enterica subsp. enterica serovar Typhimurium, Pseudomonas aeruginosa, Mycobacterium tuberculosis [Gokhale 2015]
- FAD (the anabolic enzyme form is dependent on the presence of FAD, structure of the enamine-FAD adduct, reaction mechanism molecular modeling); Saccharomyces cerevisiae, Escherichia coli [Gokhale 2015]
- FAD (the flavin plays a crucial role in the structural integrity, and is reduced in the course of catalysis as a result of an internal redox side reaction); Escherichia coli [Chipman 2006]
- FAD the secondary structure of the FAD binding domain of large subunit ilvB is similar to the structure of this domain in the catalytic subunit of yeast AHAS. The regulatory subunit ilvN interacts with ilvBalpha and ilvBbeta domains of the catalytic subunit and not with the ilvBgamma domain. ilvN binds close to the FAD binding site in ilvBbeta and proximal to the intrasubunit ilvBalpha/ilvBbeta domain interface; Escherichia coli [Megha Karanth 2009]
- FMN (stimulates, Km: 0.0013 mM); Methanococcus aeolicus [Xing 1994]
- O2 (each subunit contains two molecules of oxygen (O2(I) and O2(II))); Saccharomyces cerevisiae [Lonhienne 2017b]
- riboflavin (plus 10 mM phosphate, stimulates); Methanococcus aeolicus [Xing 1994]
- thiamine diphosphate; Nicotiana tabacum, Cereibacter sphaeroides, Corynebacterium glutamicum, Escherichia coli, Saccharomyces cerevisiae, Brassica rapa subsp. oleifera, Mycobacterium tuberculosis, Bacillus anthracis, Oryza sativa, Thermotoga maritima, Bacillus subtilis, Enterococcus faecalis, Lactococcus lactis, Pyrococcus furiosus, Pyricularia oryzae, Myosoton aquaticum, Helianthus annuus, Poa annua, Thermus thermophilus, Schoenoplectiella juncoides, Brassica napus, Bacillus licheniformis, Arabidopsis thaliana, Raphanus sativus, Descurainia sophia, Anabaena azotica [Mazur 1987, Semeraro 1977, Kil 1998, Kim 2004, Le 2005a, Elisakova 2005, Vinogradov 2005, Lee 2006, Wang 2007, Kim 2005, Le 2005b, Choi 2006, Le 2005c, Kaplun 2006, McCourt 2005, Choi 2007b, Yu 2007, Kawai 2007, Eram 2015, Sommer 2015, Gokhale 2015, Lee 2013b, Baig 2013, Baig 2014, Lee 2015]

References:
[Ryan 1974] Ryan, E.D.; Kohlhaw, G.B. Subcellular localization of isoleucine-valine biosynthetic enzymes in yeast (1974), J. Bacteriol., 120, 631-637.
[Singh 1988a] Singh, B.K.; Stidham, M.A.; Shaner, D.L. Separation and characterization of two forms of acetohydroxy acid synthase from black mexican sweet corn cells (1988), J. Chromatogr., 444, 251-261.
[Singh 1988b] Singh, B.K.; Stidham, M.A.; Shaner, D.L. Assay of acetohydroxyacid synthase (1988), Anal. Biochem., 171, 173-179.
[Mazur 1987] Mazur, B.J.; Chui, C.F.; Smith, J.K. Isolation and characterization of plant genes coding for acetolactate synthase, the target enzyme for two classes of herbicides (1987), Plant Physiol., 85, 1110-1117.
[Riccardi 1988] Riccardi, G.; DeRossi, E.; Nielsen, E.; DeFelice, M. Detection and characterization of acetohydroxy acid synthase in Spirulina platensis (1988), FEMS Microbiol. Lett., 49, 13-17.
[Xing 1987] Xing, R.; Whitman, W.B. Sulfometuron methyl-sensitive and -resistant acetolactate synthases of the archaebacteria Methanococcus spp. (1987), J. Bacteriol., 169, 4486-4492.
[Barak 1987] Barak, Z.; Chipman, D.M.; Gollop, N. Physiological implications of the specificity of acetohydroxy acid synthase isozymes of enteric bacteria (1987), J. Bacteriol., 169, 3750-3756.
[Muhitch 1987] Muhitch, M.J.; Shaner, D.L.; Stidham, M.A. Imidazolinones and acetohydroxyacid synthase from higher plants (1987), Plant Physiol., 83, 451-456.
[Huppatz 1985a] Huppatz, J.L.; Casida, J.E. Acetohydroxyacid synthase inhibitors: N-phthalyl-L-valine and related compounds (1985), Z. Naturforsch. C, 40, 652-656.
[Schloss 1985] Schloss, J.V.; VanDyk, D.E.; Vasta, J.F.; Kutny, R.M. Purification and properties of Salmonella typhimurium acetolactate synthase isozyme II from Escherichia coli HB101/pDU9 (1985), Biochemistry, 24, 4952-4959.
[Shaner 1984] Shaner, D.L.; Anderson, P.C.; Stidham, M.A. Imidazolinones. Potent inhibitors of acetohydroxyacid synthase (1984), Plant Physiol., 76, 545-546.
[Eoyang 1984] Eoyang, L.; Silverman, P.M. Purification and subunit composition of acetohydroxyacid synthase I from Escherichia coli K-12 (1984), J. Bacteriol., 157, 184-189.
[Gollop 1983] Gollop, N.; Chipman, D.M.; Barak, Z. Inhibition of acetohydroxy acid synthase by leucine (1983), Biochim. Biophys. Acta, 748, 34-39.
[Oda 1982] Oda, Y.; Nakano, Y.; Kitaoka, S. Properties and regulation of valine-sensitive acetolactate synthase from mitochondria of Euglena gracilis (1982), J. Gen. Microbiol., 128, 1211-1216.
[DeFelice 1982] DeFelice, M.; Lago, C.T.; Squires, C.H.; Calvo, J.M. Acetohydroxy acid synthase isoenzymes of Escherichia coli K12 and Salmonella typhimurium (1982), Ann. Microbiol., 133A, 251-256.
[Grimminger 1979] Grimminger, H.; Umbarger, H.E. Acetohydroxy acid synthase I of Escherichia coli: purification and properties (1979), J. Bacteriol., 137, 846-853.
[Semeraro 1977] Semeraro, R.J.; Wixom, R.L. Studies in valine biosynthesis. X. The acetolactate synthase from Rhodopseudomonas spheroides (1977), Microbios, 20, 7-14.
[DeFelice 1978] DeFelice, M.; Squires, C.; Levinthal, M. A comparative study of the acetohydroxy acid synthase isoenzymes of Escherichia coli K-12 (1978), Biochim. Biophys. Acta, 541, 9-17.
[Asada 1976] Asada, Y.; Okuzawa, Y.; Yamaguchi, K. The existence of three types of acetohydroxy acid synthetase in an isoleucine-requiring mutant of Aerobacter aerogenes (1976), Biochim. Biophys. Acta, 429, 1029-1035.
[Holtzclaw 1975] Holtzclaw, W.D.; Chapman, L.F Degradative acetolactate synthase of Bacillus subtilis: purification and properties (1975), J. Bacteriol., 121, 917-922.
[Kuwana 1975] Kuwana, H.; Date, M. Solubilization of valine-sensitive acetohydroxy acid synthetase from Neurospora mitochondria (1975), J. Biochem., 77, 257-259.
[Arfin 1973a] Arfin, S.M.; Koziell, D.A. Acetolactate synthase of Pseudomonas aeruginosa I. Purification and allosteric properties (1973), Biochim. Biophys. Acta, 321, 348-355.
[Arfin 1973b] Arfin, S.M.; Koziell, D.A. Acetolactate synthase of Pseudomonas aeruginosa. II. Evidence for the presence of two nonidentical subunits (1973), Biochim. Biophys. Acta, 321, 356-360.
[Chin 1973] Chin, N.W.; Trela, J.M. Comparison of acetohydroxy-acid synthetases from two extreme thermophilic bacteria (1973), J. Bacteriol., 114, 674-678.
[McDonald 1973] McDonald, R.A.; Satyanarayana, T.; Kaplan, J.G. Biosynthesis of branched-chain amino acids in Schizosaccharomyces pombe: properties of acetohydroxy acid synthetase (1973), J. Bacteriol., 114, 332-340.
[Glatzer 1972] Glatzer, L.; Eakin, E.; Wagner, R.P. Acetohydroxy acid synthetase with a pH optimum of 7.5 from Neurospora crassa mitochondria: characterization and partial purification (1972), J. Bacteriol., 112, 453-464.
[Huseby 1971] Huseby, N.E.; Christensen, T.B.; Olsen, B.R.; St๖rmer, F.C. The pH6 acetolactate-forming enzyme from Aerobacter aerogenes. Subunit structure (1971), Eur. J. Biochem., 20, 209-214.
[St¸rmer 1969] St¸rmer, F.C.; Solberg, Y.; Hovig, T. The pH 6 acetolactate-forming enzyme from Aerobacter aerogenes. Molecular properties (1969), Eur. J. Biochem., 10, 251-260.
[O'Neill 1972] O'Neill, J.P.; Freundlich, M. Two forms of biosynthetic acetohydroxy acid synthetase in Salmonella typhimurium (1972), Biochem. Biophys. Res. Commun., 48, 437-443.
[Blatt 1972] Blatt, J.M.; Pledger, W.J.; Umbarger, H.E. Isoleucine and valine metabolism in Escherichia coli. XX. Multiple forms of acetohydroxy acid synthetase (1972), Biochem. Biophys. Res. Commun., 48, 444-450.
[Squires 1983] Squires, C.H.; DeFelice, M.; Devereux, J.; Calvo, J.M. Molecular structure of ilvIH and its evolutionary relationship to ilvG in Escherichia coli K12 (1983), Nucleic Acids Res., 11, 5299-5313.
[Chang 1997a] Chang, A.K.; Duggleby, R.G. Expression, purification and characterization of Arabidopsis thaliana acetohydroxyacid synthase (1997), Biochem. J., 327, 161-169.
[Chang 1998] Chang, A.K.; Duggleby, R.G. Herbicide-resistant forms of Arabidopsis thaliana acetohydroxyacid synthase: characterization of the catalytic properties and sensitivity to inhibitors of four defined mutants (1998), Biochem. J., 333, 765-777.
[Hill 1997] Hill, C.H.; Pang, S.S.; Duggleby, R.G. Purification of Escherichia coli acetohydroxyacid synthase isoenzyme II and reconstitution of active enzyme from its individual pure subunits (1997), Biochem. J., 327, 891-898.
[Delfourne 1994] Delfourne, E.; Bastide, J.; Badon, R.; Rachon, A.; Genix, P. Specificity of plant acetohydroxyacid synthase: formation of products and inhibition by herbicides (1994), Plant Physiol. Biochem., 32, 473-477.
[Roux 1996] Roux, C.; Delfourne, E.; Bastide, J. Activation and inhibition of maize acetohydroxyacid synthase by thiamine analogues (1996), Plant Physiol. Biochem., 34, 293-299.
[Bekkaoui 1993] Bekkaoui, F.; Schorr, P.; Crosby, W.L. Acetolactate synthase from Brassica napus: immunological characterization and quarternary structure of the native enzyme (1993), Physiol. Plant., 88, 475-484.
[Southan 1996] Southan, M.D.; Copeland, L. Physical and kinetic properties of acetohydroxyacid synthase from wheat leaves (1996), Physiol. Plant., 98, 824-832.
[Singh 1992] Singh, B.; Szamosi, I.; Hand, J.M.; Misra, R. Arabidopsis acetohydroxyacid synthase expressed in Escherichia coli is insensitive to the feedback inhibitors (1992), Plant Physiol., 99, 812-815.
[Durner 1988] Durner, J.; Böger, P. Acetolactate synthase from barley (Hordeum vulgare L.): purification and partial characterization (1988), Z. Naturforsch. C, 43, 850-856.
[Kil 1998] Kil, M.W.; Chang, S.I. Expression in Escherichia coli, purification, and characterization of the tobacco sulfonylurea herbicide-resistant recombinant acetolactate synthase and its interaction with the triazolopyrimidine herbicides (1998), J. Biochem. Mol. Biol., 31, 287-295.
[Joo 1998] Joo, H.S.; Kim, S.S. Purification and characterization of the catabolic alpha-acetolactate synthase from Serratia marcescens (1998), J. Biochem. Mol. Biol., 31, 37-43.
[Yang 1997] Yang, J.; Kim, S. Effect of pyrimidylsalicylate on the valine sensitive acetolactate synthase purified from Serratia marcescens (1997), J. Biochem. Mol. Biol., 30, 13-17.
[Maier 1989] Maier, W.; Luthra, R.; Gröger, D. Acetohydroxyacid synthase from Claviceps purpurea: partial purification and characterization (1989), J. Basic Microbiol., 29, 483-490.
[Poulsen 1989] Poulsen, C.; Stougaard, P. Purification and properties of Saccharomyces cerevisiae acetolactate synthase from recombinant Escherichia coli (1989), Eur. J. Biochem., 185, 433-439.
[Chong 1997] Chong, C.K.; Chang, S.I.; Choi, J.D. Purification and characterization of acetolactate synthase from barley (1997), J. Biochem. Mol. Biol., 30, 274-279.
[Eoyang 1988] Eoyang, L.; Silverman, P.M. Purification and assays of acetolactate synthase I from Escherichia coli K-12 (1988), Methods Enzymol., 166, 435-445.
[Phalip 1995] Phalip, V.; Schmitt, P.; Divies, C. Purification and characterization of the catabolic alpha-acetolactate synthase from Leuconostoc mesenteroides subsp. cremonis (1995), Curr. Microbiol., 31, 316-321.
[Carroll 1995] Carroll, N.M.; Sheehan, D.; Cogan, T.M. Purification of alpha-acetolactate synthase from Leuconostoc lactis NCW1 (1995), Biochem. Soc. Trans., 23, 366S.
[Chang 1997b] Chang, S.I.; Kang, M.K.; Choi, J.D.; Namgoong, S.K. Soluble overexpression in Escherichia coli, and purification and characterization of wild-type recombinant tobacco acetolactate synthase (1997), Biochem. Biophys. Res. Commun., 234, 549-553.
[Xing 1994] Xing, R.; Whitman, W.B. Purification and characterization of the oxygen-sensitive acetohydroxy acid synthase from the archaebacterium Methanococcus aeolicus (1994), J. Bacteriol., 176, 1207-1213.
[Snoep 1992] Snoep, J.L.; Teixeira de Mattos, M.J.; Starrenburg, M.J.C.; Hugenholtz, J. Isolation, characterization, and physiological role of the pyruvate dehydrogenase complex and alpha-acetolactate synthase of Lactococcus lactis subsp. lactis bv. diacetylactis (1992), J. Bacteriol., 174, 4838.-4841.
[Yang 1993] Yang, J.H.; Kim, S.S. Purification and characterization of the valine sensitive acetolactate synthase from Serratia marcescens ATCC 25419 (1993), Biochim. Biophys. Acta, 1157, 178-184.
[Kisrieva 2001] Kisrieva, Y.S.; Serebrennikov, V.M.; Eneiskaya, E.V.; Zagustina, N.A.; Bezborodov, A.M. Isolation, purification, and characterization of acetolactate synthase from a Lactococcus lactis culture (2001), Appl. Biochem. Microbiol., 37, 201-205.
[Shin 2000] Shin, H.J.; Chong, C.K.; Chang, S.I.; Choi, J.D. Structural and functional role of cysteinyl residues in tobacco acetolactate synthase (2000), Biochem. Biophys. Res. Commun., 271, 801-806.
[Oh 2001] Oh, K.J.; Park, E.J.; Yoon, M.Y.; Han, T.R.; Choi, J.D. Roles of histidine residues in tobacco acetolactate synthase (2001), Biochem. Biophys. Res. Commun., 282, 1237-1243.
[Yoon 2002] Yoon, T.Y.; Chung, S.M.; Chang, S.I.; Yoon, M.Y.; Hahn, T.R.; Choi, J.D. Roles of lysine 219 and 255 residues in tobacco acetolactate synthase (2002), Biochem. Biophys. Res. Commun., 293, 433-439.
[Kim 2004] Kim, J.; Beak, D.G.; Kim, Y.T.; Choi, J.D.; Yoon, M.Y. Effects of deletions at the C-terminus of tobacco acetohydroxyacid synthase on the enzyme activity and cofactor binding (2004), Biochem. J., 384, 59-68.
[Pang 1999] Pang, S.S.; Duggleby, R.G. Expression, purification, characterization, and reconstitution of the large and small subunits of yeast acetohydroxyacid synthase (1999), Biochemistry, 38, 5222-5231.
[Bar-Ilan 2001] Bar-Ilan, A.; Balan, V.; Tittmann, K.; Golbik, R.; Vyazmensky, M.; Hubner, G.; Barak, Z.; Chipman, D.M. Binding and activation of thiamin diphosphate in acetohydroxyacid synthase (2001), Biochemistry, 40, 11946-11954.
[Le 2005a] Le, D.T.; Yoon, M.Y.; Tae Kim, Y.; Choi, J.D. Two consecutive aspartic acid residues conferring herbicide resistance in tobacco acetohydroxy acid synthase (2005), Biochim. Biophys. Acta, 1749, 103-112.
[Lee 2002] Lee, B.W.; Choi, J.D.; Yoon, M.Y. Steady-state kinetics of the recombinant acetohydroxy acid synthase from tobacco (2002), Bull. Korean Chem. Soc., 23, 765-768.
[Carroll 1999] Carroll, N.M.; Ross, R.P.; Kelly, S.M.; Price, N.C.; Sheehan, D.; Cogan, T.M. Characterization of recombinant acetolactate synthase from Leuconostoc lactis NCW1 (1999), Enzyme Microb. Technol., 25, 61-67.
[Yoon 2003b] Yoon, J.M.; Yoon, M.Y.; Kim, Y.T.; Choi, J.D. Characterization of two forms of acetolactate synthase from barley (2003), J. Biochem. Mol. Biol., 36, 456-461.
[Duggleby 2005] Duggleby, R.G. Suicide inhibition of acetohydroxyacid synthase by hydroxypyruvate (2005), J. Enzyme Inhib. Med. Chem., 20, 1-4.
[Tanaka 2003] Tanaka, Y. Properties of acetolactate synthase from sulfonylurea-resistant Scirpus juncoides Roxb. var. ohwianus T. Koyama (2003), Pestic. Biochem. Physiol., 77, 147-153.
[Tittmann 2005] Tittmann, K.; Vyazmensky, M.; Hubner, G.; Barak, Z.; Chipman, D.M. The carboligation reaction of acetohydroxyacid synthase II: steady-state intermediate distributions in wild type and mutants by NMR (2005), Proc. Natl. Acad. Sci. USA, 102, 553-558.
[Kaushal 2003] Kaushal, A.; Pabbi, S.; Sharma, P. Characterization of 2,3-butanediol-forming and valine-sensitive alpha-acetolactate synthase of Enterobacter cloacae (2003), World J. Microbiol. Biotechnol., 19, 487-493.
[Elisakova 2005] Elisakova, V.; Patek, M.; Holatko, J.; Nesvera, J.; Leyval, D.; Goergen, J.L.; Delaunay, S. Feedback-resistant acetohydroxy acid synthase increases valine production in Corynebacterium glutamicum (2005), Appl. Environ. Microbiol., 71, 207-213.
[Vinogradov 2005] Vinogradov, M.; Kaplun, A.; Vyazmensky, M.; Engel, S.; Golbik, R.; Tittmann, K.; Uhlemann, K.; Meshalkina, L.; Barak, Z.; Huebner, G.; Chipman, D.M. Monitoring the acetohydroxy acid synthase reaction and related carboligations by circular dichroism spectroscopy (2005), Anal. Biochem., 342, 126-133.
[Lee 2006] Lee, Y.T.; Duggleby, R.G. Mutations in the regulatory subunit of yeast acetohydroxyacid synthase affect its activation by MgATP (2006), Biochem. J., 395, 331-336.
[Vinogradov 2006] Vinogradov, V.; Vyazmensky, M.; Engel, S.; Belenky, I.; Kaplun, A.; Kryukov, O.; Barak, Z.; Chipman, D.M. Acetohydroxyacid synthase isozyme I from Escherichia coli has unique catalytic and regulatory properties (2006), Biochim. Biophys. Acta, 1760, 356-363.
[Wang 2007] Wang, J.G.; Xiao, Y.J.; Li, Y.H.; Ma, Y.; Li, Z.M. Identification of some novel AHAS inhibitors via molecular docking and virtual screening approach (2007), Bioorg. Med. Chem., 15, 374-380.
[Kim 2005] Kim, J.; Choi, J.; Kim, B.; Yoon, M. Characterization of the catalytic properties of recombinant acetohydroxyacid synthase from tobacco (2005), Bull. Korean Chem. Soc., 26, 260-264.
[Le 2005b] Le, D.T.; Choi, J. FAD-independent and herbicide-resistant mutants of tobacco acetohydroxy acid synthase (2005), Bull. Korean Chem. Soc., 26, 916-920.
[Choi 2006] Choi, K.; Noh, K.M.; Choi, J.; Park, J.; Won, H.; Kim, J.; Kim, J.; Yoon, M. Sulfonylurea is a non-competitive inhibitor of acetohydroxyacid synthase from Mycobacterium tuberculosis (2006), Bull. Korean Chem. Soc., 27, 1697-1700.
[Karim 2006] Karim, M.; Shim, M.; Kim, J.; Choi, K.; Kim, J.; Choi, J.; Yoon, M. The catalytic role of the W573 in the mobile loop of recombinant acetohydroxyacid synthase from tobacco (2006), Bull. Korean Chem. Soc., 27, 549-555.
[Chipman 2006] Chipman, D.M.; Duggleby, R.G.; Tittmann, K. Mechanisms of acetohydroxyacid synthases (2006), Curr. Opin. Chem. Biol., 10, 88.
[Choi 2005] Choi, K.J.; Yu, Y.G.; Hahn, H.G.; Choi, J.D.; Yoon, M.Y. Characterization of acetohydroxyacid synthase from Mycobacterium tuberculosis and the identification of its new inhibitor from the screening of a chemical library (2005), FEBS Lett., 579, 4903-4910.
[Le 2005c] Le, D.T.; Yoon, M.Y.; Kim, Y.T.; Choi, J.D. Roles of three well-conserved arginine residues in mediating the catalytic activity of tobacco acetohydroxy acid synthase (2005), J. Biochem., 138, 35-40.
[Kaplun 2006] Kaplun, A.; Vyazmensky, M.; Zherdev, Y.; Belenky, I.; Slutzker, A.; Mendel, S.; Barak, Z.; Chipman, D.M.; Shaanan, B. Structure of the regulatory subunit of acetohydroxyacid synthase isozyme III from Escherichia coli (2006), J. Mol. Biol., 357, 951-963.
[Lee 2005] Lee, C.R.; Koo, B.M.; Cho, S.H.; Kim, Y.J.; Yoon, M.J.; Peterkofsky, A.; Seok, Y.J. Requirement of the dephospho-form of enzyme IIANtr for derepression of Escherichia coli K-12 ilvBN expression (2005), Mol. Microbiol., 58, 334-344.
[McCourt 2005] McCourt, J.A.; Duggleby, R.G. How an enzyme answers multiple-choice questions (2005), Trends Biochem. Sci., 30, 222-225.
[Blombach 2009] Blombach, B.; Hans, S.; Bathe, B.; Eikmanns, B.J. Acetohydroxyacid synthase, a novel target for improvement of L-lysine production by Corynebacterium glutamicum (2009), Appl. Environ. Microbiol., 75, 419-427.
[Atsumi 2009] Atsumi, S.; Li, Z.; Liao, J.C. Acetolactate synthase from Bacillus subtilis serves as a 2-ketoisovalerate decarboxylase for isobutanol biosynthesis in Escherichia coli (2009), Appl. Environ. Microbiol., 75, 6306-6311.
[Choi 2007a] Choi, K.J.; Noh, K.M.; Kim, D.E.; Ha, B.H.; Kim, E.E.; Yoon, M.Y. Identification of the catalytic subunit of acetohydroxyacid synthase in Haemophilus influenzae and its potent inhibitors (2007), Arch. Biochem. Biophys., 466, 24-30.
[Choi 2007b] Choi, K.; Pham, C.N.; Jung, H.; Han, S.; Choi, J.; Kim, J.; Yoon, M. Expression of acetohydroxyacid synthase from Bacillus anthracis and its potent inhibitors (2007), Bull. Korean Chem. Soc., 28, 1109-1113.
[Yu 2007] Yu, Z.; Niu, C.; Ban, S.; Wen, X.; Xi, Z. Study on structure-activity relationship of mutation-dependent herbicide resistance acetohydroxyacid synthase through 3D-QSAR and mutation (2007), Chin. Sci. Bull., 52, 1929-1941.
[Chipman 2009] Chipman, D.; Barak, Z.; Shaanan, B.; Vyazmensky, M.; Binshtein, E.; Belenky, I.; Temam, V.; Steinmetz, A.; Golbik, R.; Tittmann, K. Origin of the specificities of acetohydroxyacid synthases and glyoxylate carboligase (2009), J. Mol. Catal. B, 61, 50-55.
[Megha Karanth 2009] Megha Karanth, N.; Mitra, A.; Sarma, S. Solution NMR studies of acetohydroxy acid synthase I: Identification of the sites of inter-subunit interactions using multidimensional NMR methods (2009), J. Mol. Catal. B, 61, 7-13.
[Kawai 2007] Kawai, K.; Kaku, K.; Izawa, N.; Shimizu, T.; Fukuda, A.; Tanaka, Y. A novel mutant acetolactate synthase gene from rice cells, which confers resistance to ALS-inhibiting herbicides (2007), J. Pestic. Sci., 32, 89-98.
[Duggleby 2008] Duggleby, R.G.; McCourt, J.A.; Guddat, L.W. Structure and mechanism of inhibition of plant acetohydroxyacid synthase (2008), Plant Physiol. Biochem., 46, 309-324.
[Yoon 2010] Yoon, M.; Gedi, V.; Kim, J.; Park, Y.; Kim, D.; Park, E.; Choi, J. Structural and functional evaluation of three well-conserved serine residues in tobacco acetohydroxyacid synthase (2010), Biochimie, 92, 65-70.
[Pham 2010] Pham, N.C.; Moon, J.Y.; Cho, J.H.; Lee, S.J.; Park, J.S.; Kim, D.E.; Park, Y.; Yoon, M.Y. Characterization of acetohydroxyacid synthase I from Escherichia coli K-12 and identification of its inhibitors (2010), Biosci. Biotechnol. Biochem., 74, 2281-2286.
[Lang 2011] Lang, Z.F.; Shen, J.J.; Cai, S.; Zhang, J.; He, J.; Li, S.P. Expression, characterization, and site-directed mutation of a multiple herbicide-resistant acetohydroxyacid synthase (rAHAS) from Pseudomonas sp. Lm10 (2011), Curr. Microbiol., 63, 145-150.
[Lehwald 2010] Lehwald, P.; Richter, M.; Roehr, C.; Liu, H.; Mueller, M. Asymmetric intermolecular crossed aldehyde-ketone condensation through enzymatic carboligation reaction (2010), Angew. Chem. Int. Ed. Engl., 49, 2389-2392.
[Loschonsky 2014a] Loschonsky, S.; Wacker, T.; Waltzer, S.; Giovannini, P.P.; McLeish, M.J.; Andrade, S.L.; Mueller, M. Extended reaction scope of thiamine diphosphate dependent cyclohexane-1,2-dione hydrolase: from C-C bond cleavage to C-C bond ligation (2014), Angew. Chem. Int. Ed. Engl., 53, 14402-14406.
[Eram 2015] Eram, M.; Sarafuddin, B.; Gong, F.; Ma, K. Characterization of acetohydroxyacid synthase from the hyperthermophilic bacterium (2015), Biochem. Biophys. Rep., 4, 89-97.
[Lee 2013a] Lee, M.; Lee, S.; Cho, J.; Ryu, S.; Koo, B.; Yoon, M. Role of a highly conserved and catalytically important glutamate-49 in the Enterococcus faecalis acetolactate synthase (2013), Bull. Korean Chem. Soc., 34, 669-672.
[Loschonsky 2014b] Loschonsky, S.; Waltzer, S.; Fraas, S.; Wacker, T.; Andrade, S.L.; Kroneck, P.M.; Mueller, M. Catalytic scope of the thiamine-dependent multifunctional enzyme cyclohexane-1,2-dione hydrolase (2014), ChemBioChem, 15, 389-392.
[Sommer 2015] Sommer, B.; von Moeller, H.; Haack, M.; Qoura, F.; Langner, C.; Bourenkov, G.; Garbe, D.; Loll, B.; Brueck, T. Detailed structure-function correlations of Bacillus subtilis acetolactate synthase (2015), ChemBioChem, 16, 110-118.
[Loschonsky 2014c] Loschonsky, S.; Waltzer, S.; Brecht, V.; Mueller, M. Elucidation of the enantioselective cyclohexane-1,2-dione hydrolase catalyzed formation of (S)-acetoin (2014), ChemCatChem, 6, 969-972.
[Gokhale 2015] Gokhale, K.; Tilak, B. Mechanisms of bacterial acetohydroxyacid synthase (AHAS) and specific inhibitors of Mycobacterium tuberculosis AHAS as potential drug candidates against tuberculosis (2015), Curr. Drug Targets, 16, 689-699.
[Lee 2013b] Lee, S.; Kim, J.; La, I.; Kim, S.; Yoon, M. Characterization of recombinant FAD-independent catabolic acetolactate synthase from Enterococcus faecalis V583 (2013), Enzyme Microb. Technol., 52, 54-59.
[Baig 2013] Baig, I.A.; Gedi, V.; Lee, S.C.; Koh, S.H.; Yoon, M.Y. Role of a highly conserved proline-126 in ThDP binding of Mycobacterium tuberculosis acetohydroxyacid synthase (2013), Enzyme Microb. Technol., 53, 243-249.
[Baig 2014] Baig, I.A.; Moon, J.Y.; Kim, M.S.; Koo, B.S.; Yoon, M.Y. Structural and functional significance of the highly-conserved residues in Mycobacterium tuberculosis acetohydroxyacid synthase (2014), Enzyme Microb. Technol., 58-59, 52-59.
[Lee 2015] Lee, S.C.; Jung, I.P.; Baig, I.A.; Chien, P.N.; La, I.J.; Yoon, M.Y. Mutational analysis of critical residues of FAD-independent catabolic acetolactate synthase from Enterococcus faecalis V583 (2015), Int. J. Biol. Macromol., 72, 104-109.
[Nguyen 2016] Nguyen, D.; Lipscomb, G.; Schut, G.; Vaccaro, B.; Basen, M.; Kelly, R.; Adams, M. Temperature-dependent acetoin production by Pyrococcus furiosus is catalyzed by a biosynthetic acetolactate synthase and its deletion improves ethanol production (2016), Metab. Eng., 34, 71-79.
[Brosnan 2016] Brosnan, J.T.; Vargas, J.J.; Breeden, G.K.; Grier, L.; Aponte, R.A.; Tresch, S.; Laforest, M. A new amino acid substitution (Ala-205-Phe) in acetolactate synthase (ALS) confers broad spectrum resistance to ALS-inhibiting herbicides (2016), Planta, 243, 149-159.
[Yamato 2013] Yamato, S.; Sada, Y.; Ikeda, H. Characterization of acetolactate synthase from sulfonylurea herbicide-resistant Schoenoplectus juncoides (2013), Weed Biol. Manag., 13, 104-113.
[Porat 2004] Porat, I.; Vinogradov, M.; Vyazmensky, M.; Lu, C.D.; Chipman, D.M.; Abdelal, A.T.; Barak, Z. Cloning and characterization of acetohydroxyacid synthase from Bacillus stearothermophilus (2004), J. Bacteriol., 186, 570-574.
[Lonhienne 2017a] Lonhienne, T.; Garcia, M.D.; Guddat, L.W. The role of a FAD cofactor in the regulation of acetohydroxyacid synthase by redox signaling molecules (2017), J. Biol. Chem., 292, 5101-5109.
[Hu 2015] Hu, M.; Pu, H.; Long, W.; Gao, J.; Qi, C.; Zhang, J.; Chen, S. Enzymatic characteristics of acetolactate synthase mutant S638N in Brassica napus and its resistance to ALS inhibitor herbicides (2015), Acta Agron. Sin., 41, 1353-1360 .
[Lonhienne 2017b] Lonhienne, T.; Garcia, M.; Noble, C.; Harmer, J.; Fraser, J.; Williams, C.; Guddat, L. High resolution crystal structures of the acetohydroxyacid synthase-pyruvate complex provide new insights into its catalytic mechanism (2017), ChemistrySelect, 2, 11981-11988 .
[Garcia 2017a] Garcia, M.D.; Wang, J.G.; Lonhienne, T.; Guddat, L.W. Crystal structure of plant acetohydroxyacid synthase, the target for several commercial herbicides (2017), FEBS J., 284, 2037-2051 .
[Vercellino 2018] Vercellino, R.B.; Pandolfo, C.E.; Breccia, G.; Cantamutto, M.; Presotto, A. AHAS Trp574Leu substitution in Raphanus sativus L. screening, enzyme activity and fitness cost (2018), Pest Manag. Sci., 74, 1600-1607 .
[Yang 2018] Yang, Q.; Deng, W.; Wang, S.; Liu, H.; Li, X.; Zheng, M. Effects of resistance mutations of Pro197, Asp376 and Trp574 on the characteristics of acetohydroxyacid synthase (AHAS) isozymes (2018), Pest Manag. Sci., 74, 1870-1879 .
[Garcia 2017b] Garcia, M.D.; Nouwens, A.; Lonhienne, T.G.; Guddat, L.W. Comprehensive understanding of acetohydroxyacid synthase inhibition by different herbicide families (2017), Proc. Natl. Acad. Sci. USA, 114, E1091-E1100 .
[Lonhienne 2018] Lonhienne, T.; Garcia, M.D.; Pierens, G.; Mobli, M.; Nouwens, A.; Guddat, L.W. Structural insights into the mechanism of inhibition of AHAS by herbicides (2018), Proc. Natl. Acad. Sci. USA, 115, E1945-E1954 .
[Zheng 2015] Zheng, P.; Sun, X.; Guo, L.; Shen, J. Cloning, expression, and characterization of an acetolactate synthase (ALS) gene from Anabaena azotica (2015), Process Biochem., 50, 1349-1356 .